A human disease entry

## Genes
- (ALPS1A) FAS (Fas cell surface death receptor)
- (ALPS1B) FASLG (Fas ligand)
- (ALPS2A) CASP10 (caspase 10)
- (CEDS/ALPS2B) CASP8 (caspase 8)
- (ALPS3) PRKCD (protein kinase C delta)
- (RALD1/ALPS4) NRAS (NRAS proto-oncogene, GTPase)
- (RALD2) KRAS (KRAS proto-oncogene, GTPase)
- (IDAIL/ALPS5) CTLA4 (cytotoxic T-lymphocyte associated protein 4)

## Pathways
- Apoptosis (hsa04210)
- Necroptosis (hsa04217)
- T cell receptor signaling pathway (hsa04660)

## Networks
- Apoptosis (nt06524)
- Necroptosis (nt06527)
- TCR/BCR signaling (nt06537)

Name of this disease: Autoimmune lymphoproliferative syndromes
KEGG disease H00108
Category: Primary immunodeficiency

Autoimmune lymphoproliferative syndromes (ALPS) are autosomal dominant disorders with clinical features of various autoimmune manifestations that predominantly involve polyclonal accumulation of lymphocytes in the spleen and lymph nodes with lymphadenopathy and/or splenomegaly, and expansion of double-negative (DN) T cells in the peripheral blood. Central to the cellular pathogenesis is defective FAS-induced apoptosis, which in turn leads to dysregulation of lymphocyte homeostasis. ALPS caused by heterozygous mutations in the Fas gene (ALPS Type Ia) make up the majority of identified cases. However, other mutations, namely of the FasL gene (ALPS Type Ib) and the caspase 8 and 10 genes (ALPS Type II) are occasionally detected, whereas some patients do not present any known mutations (ALPS-III). Recently, mutations of the NRAS gene have been suggested to cause ALPS Type IV.

## Parent group
- Disorders of adaptive immunity
- Primary immunodeficiency disease

## Subgroups
- RAS-associated autoimmune leukoproliferative disorder (RALD)
- Caspase-8 deficiency (CEDS)
- Immune dysregulation with autoimmunity, immunodeficiency, and lymphoproliferation (IDAIL)

## Classification
- Human diseases in ICD-11 classification > 04 Diseases of the immune system > Primary immunodeficiencies > 4A01  Primary immunodeficiencies due to disorders of adaptive immunity
- Pathway-based classification of diseases > Cellular processes > nt06524  Apoptosis
- Pathway-based classification of diseases > Cellular processes > nt06527  Necroptosis
- Pathway-based classification of diseases > Immune system > nt06537  TCR/BCR signaling

## Cross-references
- ICD-11: 4A01.22
- MeSH: D056735
- OMIM: 601859 603909 607271 615559 614470 621582 616100

## References
- Worth A et al. Autoimmune lymphoproliferative syndrome: molecular basis of disease and clinical phenotype. Br J Haematol 133:124-40 (2006) doi:10.1111/j.1365-2141.2006.05993.x
- Geha RS et al. Primary immunodeficiency diseases: an update from the International Union of Immunological Societies Primary Immunodeficiency Diseases Classification Committee. J Allergy Clin Immunol 120:776-94 (2007) doi:10.1016/j.jaci.2007.08.053
- Fisher GH et al. Dominant interfering Fas gene mutations impair apoptosis in a human autoimmune lymphoproliferative syndrome. Cell 81:935-46 (1995) PMID:7540117 [ALPS1A]
- Wu J et al. Fas ligand mutation in a patient with systemic lupus erythematosus and lymphoproliferative disease. J Clin Invest 98:1107-13 (1996) PMID:8787672 [ALPS1B]
- Wang J et al. Inherited human Caspase 10 mutations underlie defective lymphocyte and dendritic cell apoptosis in autoimmune lymphoproliferative syndrome type II. Cell 98:47-58 (1999) PMID:10412980 [ALPS2A]
- Chun HJ et al. Pleiotropic defects in lymphocyte activation caused by caspase-8 mutations lead to human immunodeficiency. Nature 419:395-9 (2002) PMID:12353035 [CEDS]
- Belot A et al. Protein kinase cdelta deficiency causes mendelian systemic lupus erythematosus with B cell-defective apoptosis and hyperproliferation. Arthritis Rheum 65:2161-71 (2013) PMID:23666743 [ALPS3]
- Oliveira JB et al. NRAS mutation causes a human autoimmune lymphoproliferative syndrome. Proc Natl Acad Sci U S A 104:8953-8 (2007) PMID:17517660 [RALD1]
- Niemela JE et al. Somatic KRAS mutations associated with a human nonmalignant syndrome of autoimmunity and abnormal leukocyte homeostasis. Blood 117:2883-6 (2011) PMID:21079152 [RALD2]
- Kuehn HS et al. Immune dysregulation in human subjects with heterozygous germline mutations in CTLA4. Science 345:1623-1627 (2014) PMID:25213377 [IDAIL]
